Organism: Lactobacillus rhamnosus GG
Source: RegPrecise 3
Regulator type: RNA regulatory element
Size: 1 genes in 1 operons
Method: comparative genomics reconstruction; positions are relative to the first gene's start codon

Regulated operons:
Operon metK
  Element: AGAGTTGCAATACAT... at -84 (score 63.1)
  metK (LGG_00842): S-adenosylmethionine synthetase (EC 2.5.1.6)

Regulon: SMK_box_riboswitch regulon
Biological process: Methionine metabolism
Effector: S-adenosylmethionine
Regulator family: RF01767
Regulog: SMK_box_riboswitch - Lactobacillaceae
